Reaction: pentadecanoyl-CoA + cholesterol = CoA + Cholest-5-En-3B-Yl (Pentadecanoate)
Mass and charge balanced.

The same reaction in each source database:
- BiGG: Coenzyme A + Cholest-5-En-3B-Yl (Pentadecanoate) = Chsterol c + Pentadecanoyl Coenzyme A
- VMH: cholesterol + pentadecanoyl Coenzyme A => Coenzyme A + Cholest-5-En-3B-Yl (Pentadecanoate)

Names: Acyl Coenzyme A:Cholesterol O-Acyltransferase

Source identifiers: BiGG HMR_3631, VMH HMR_3631
MetaNetX MNXR158725
